4-deoxy-beta-L-erythro-hex-4-enopyranuronosyl-(1,4)-D-N-sulfoglucosamine (cpd33203) in ModelSEED biochemistry

formula C12H17NO13S, charge -2, mass 415.325; SMILES O=C([O-])C1=C[C@H](O)[C@@H](O)[C@H](O[C@H]2[C@H](O)[C@@H](NS(=O)(=O)[O-])C(O)O[C@@H]2CO)O1; InChIKey BWLVBDNSYNAYLV-NODFLXBDSA-L

MetaCyc CPD-17702

Formed in:
- Heparan-Sulfate <=> 4-deoxy-beta-L-erythro-hex-4-enopyranuronosyl-(1,4)-D-N-sulfoglucosamine (rxn46263, EC 4.2.2.8)
Consumed in:
- H2O + 4-deoxy-beta-L-erythro-hex-4-enopyranuronosyl-(1,4)-D-N-sulfoglucosamine <=> 5-Dehydro-4-deoxy-D-glucuronate + N-sulfo-D-glucosamine (rxn48337)